Peptidyl-diphthamide biosynthesis in Aeropyrum pernix (strain ATCC 700893 / DSM 11879 / JCM 9820 / NBRC 100138 / K1)

Class: Protein modification

Member: Diphthine synthase, gene dphB (APE_0931), UniProt Q9YDI2, EC 2.1.1.98
  2-[(3S)-amino-3-carboxypropyl]-L-histidyl-[translation elongation factor 2] + 3 S-adenosyl-L-methionine = diphthine-[translation elongation factor 2] + 3 S-adenosyl-L-homocysteine + 3 H(+) [RHEA:36415]
